ADAMTS16-DT (Homo sapiens): relations recorded in Comparative Toxicogenomics Database

ADAMTS16-DT is affected by triclosan [PMID 30510588]; valproic acid [PMID 26272509].